PathWhiz transport with no transporter recorded (Pseudomonas aeruginosa)

(R)-lipoic acid: Periplasmic Space => Cytosol
Caprylic acid: Periplasmic Space => Cytosol
Palmitoleic acid: Periplasmic Space => Cytosol
cis-Vaccenic acid: Periplasmic Space => Cytosol
Palmitoleic acid: Extracellular Space => Periplasmic Space
cis-Vaccenic acid: Extracellular Space => Periplasmic Space
Palmitic acid: Extracellular Space => Periplasmic Space
Palmitic acid: Periplasmic Space => Cytosol
Glyoxylic acid: Periplasmic Space => Cytosol
Phenylacetaldehyde: Periplasmic Space => Cytosol
5-Methylthioribose: Cytosol => Periplasmic Space